A compound

Properties:
* Formula: C6H3ClN2O4
* Exact mass: 201.9781
* Mol weight: 202.55

Name of this compound: Dinitrochlorobenzene
KEGG compound C14397
Also called: 1-Chloro-2,4-dinitrobenzene

Cross-references:
* CAS: 97-00-7
* PubChem: 17395397
* ChEBI: 34718
* J-GLOBAL: J3.974H
